Organism: Homo sapiens

Complexes listed under this subunit:
1. DHEAsulfate_bySULT2B: [this subunit] x2 [CellChatDB, CellPhoneDB, PDB; PDB:3u3j, PDB:3qvu, PDB:2d06, PDB:4gra, PDB:3qvv, PDB:3u3k]

Subunit: SULT1A1